Compound: Diterpenoid EF-D
KEGG compound C09086
Also called: 12-Deoxy-phorbol-13-alpha-methylbutyrate-20-acetate

[Properties]
- Formula: C27H38O7
- Exact mass: 474.2618
- Mol weight: 474.59

[Classification]
- Lipids > PR  Prenol lipids > PR01 Isoprenoids > PR0104 C20 isoprenoids (diterpenes) > PR010433 Tigliane and ingenane diterpenoids
- Phytochemical compounds > Terpenoids > Diterpenoids (C20) > Tiglianes

[Cross-references]
- CAS: 25090-73-7
- PubChem: 11278
- KNApSAcK: C00003422
- NIKKAJI: J148.879A
